Text mining of the figure suggests these Homo sapiens genes: SRC, NUAK2, MYC, OTUB2, TRPS1, NLK, TIAM1, RUNX3, ZEB1
Text mining of the figure suggests these Mus musculus genes: Src, Nuak2, Myc, Otub2, Trps1, Nlk, Tiam1, Runx3, Zeb1

Caption: Signaling pathways and genes controlling YAP expression and its regulatory system. YAP can be affected by many factors. when YAP is phosphorylated in the cytoplasm by some factors like Hippo pathway, AKT, c-Abl, NLK, MYPT1 and PRP4K, it finally can be degraded, YAP can also be enhanced by OTUB2 so that it can enter in nucleus easily. Active YAP localizes in the nucleus and combines with TEAD, p73 or ZEB1 at its TED domain thus affect other factors. YAP-TEAD co-activator could enhance CTGF, CYR6, MYC and NUAK2, which participates in a feed-forward loop that enhances YAP activity by inhibit Hippo pathway. YAP-TEAD co-activator could also be inhibited by TRPS1, TIAM1 and RUNX3, and be enhanced by MRTF and SS18-SSX. Aurora a kinase can phosphorylate YAP in nucleus thus reduce the activity of it
Paper: The biology of YAP in programmed cell death. Yifan Cheng, et al. Biomark Res. 2022;10:34. PMC9128211, F1
Pathway figure: Biology of YAP in programmed cell death
